CRB3 (Homo sapiens): relations recorded in Comparative Toxicogenomics Database
Gene-to-gene relations here were derived automatically, often by joining two papers through a shared chemical. They need not mean that one gene acts on the other.

CRB3 has its expression controlled by TGFB1 [PMID 30165855].
CRB3 is affected by 17beta-estradiol [PMID 30165855]; Lactic Acid [PMID 30851411]; N(alpha)-methyl-L-tryptophan [PMID 31054353]; amiodarone [PMID 19774075]; aristolochic acid A [PMID 33212167]; benzo[a]pyrene [PMID 27901495]; bis(2-chloroethyl) sulfide [PMID 25102026]; cadmium dichloride [PMID 25851441]; lead(0) [PMID 19921347]; paracetamol [PMID 29067470]; sulforaphane [PMID 31838189]; sunitinib [PMID 31533062].